acyl-[acyl-carrier protein] thioesterase pathway

1 reaction in ModelSEED biochemistry, ordered through shared intermediates.

1. RXN-7902.c (rxn24506): H2O + Acyl-[acyl-carrier protein] <=> ACP + Fatty-Acids. EC 3.1.2.14

Classes: Fatty Acid and Lipid Biosynthesis